Ahcyl1, adenosylhomocysteinase-like 1 (Macaca mulatta)
======================================================

Lipid-related gene in the LIPID MAPS Proteome Database (LMP013464). Gene ID 362013. UniProt D4A5X8.

Synonyms: IRBIT;
Alternate names: putative adenosylhomocysteinase 2; S-adenosylhomocysteine hydrolase-like 1;
Map Location: 2q34